1-(2-(diphenylmethoxy)ethyl)-4-(3-phenyl-2-propenyl)piperazine
organism not stated, Comparative Toxicogenomics Database, MeSH C039737

1-(2-(diphenylmethoxy)ethyl)-4-(3-phenyl-2-propenyl)piperazine results in decreased activity of protein:
- SLC6A3 (PMID 14556232)
